# ethylenediaminetetraacetate,FMNH2:O2 oxidoreductase (glyoxylate-forming)
KEGG reaction R11455

Equation
Ethylenediaminetriacetic acid + Reduced FMN + Oxygen <=> Ethylenediamine-N,N'-diacetic acid + Glyoxylate + FMN + H2O

Compounds
* H2O (C00001, H2O)
* Oxygen (C00007, O2)
* Glyoxylate (C00048, C2H2O3)
* FMN (C00061, C17H21N4O9P)
* Reduced FMN (C01847, C17H23N4O9P)
* Ethylenediaminetriacetic acid (C21396, C8H14N2O6)
* Ethylenediamine-N,N'-diacetic acid (C21397, C6H12N2O4)

Substrate-product pairs
* Ethylenediaminetriacetic acid / Ethylenediamine-N,N'-diacetic acid (RC01349)

Enzymes
* ethylenediaminetetraacetate monooxygenase (EC 1.14.14.33)

Comment
* the second step of two-step reaction (see R11456, R11454+R11455)

Cross-references
* RHEA: 49767
